# SAH_riboswitch regulon

Organism: Mycobacterium avium 104
Source: RegPrecise 3
Regulator type: RNA regulatory element
Size: 1 genes in 1 operons
Method: comparative genomics reconstruction; positions are relative to the first gene's start codon

Regulated operons:
Operon metH
  Element: TGGTCGAGAGGCGTT... at -93 (score 28.2)
  metH (MAV_2379): 5-methyltetrahydrofolate--homocysteine methyltransferase, MetH

Biological process: Methionine metabolism
Effector: S-adenosylhomocysteine
Regulator family: RF01057
Regulog: SAH_riboswitch - Mycobacteriaceae
